Curated chemical-gene interactions, Comparative Toxicogenomics Database
Organism: Rattus norvegicus

The compound results in increased secretion of protein:
- Gcg, Ins1 (PMID 1248788)

Effects on cell and tissue processes:
- the compound results in increased cAMP transport, in Trachea, Extracellular Fluid (PMID 37442289)
- [the compound results in increased cAMP transport] which results in increased export of Cyclic AMP, in Trachea, Extracellular Fluid (PMID 37442289)
- verlukast inhibits the reaction [[the compound results in increased cAMP transport] which results in increased export of Cyclic AMP], in Trachea, Extracellular Fluid (PMID 37442289)
- the compound results in increased gluconeogenesis, in Plasma (PMID 1248788)
- the compound results in increased positive regulation of cell death, in Skull, Osteoblasts, Cells, Cultured (PMID 26851681)
- the compound results in increased positive regulation of urine volume, in Kidney (PMID 13460231)
- the compound inhibits the reaction [Carbachol results in increased vasoconstriction], in Trachea (PMID 37442289)

Compound: Aminophylline (MeSH D000628)
